Eif2ak2: innate immunity interactions
Curated in InnateDB. Organism: Mus musculus.

- Eif2ak2 interacts with Dhx9 (physical association). coimmunoprecipitation, embryonic fibroblast cell line, PMID 19229320